MYH8 (myosin, heavy chain 8, skeletal muscle, perinatal)
Signalling relations curated in SPIKE. Organism: Homo sapiens.

Member of: MHC (family)
Interacts with: PHB2 (Y2H) [PMID 17145710]; CDK2 (Y2H) [PMID 17145710]